TGFB 1 acts as a double-edged sword
The Effect of Low-Power Laser Therapy on the TGF/β Signaling Pathway in Chronic Kidney Disease: A Review. Behnaz Ahrabi, et al. J Lasers Med Sci. 2020 Spring;11(2):220-225. PMC7118498, F1

TGF-β 1 acts as a double-edged sword. It could terminate the inflammatory response and interfere with wound healing, cell differentiation, and cell proliferation, and on the other hand, it may prevent apoptosis in myofibroblasts. TGF-β 1 increases the number of fibroblasts, converts them to myofibroblasts, and increases the extracellular matrix. Blocking the TGF-β 1 signaling pathway is an interesting and useful approach for the treatment of renal fibrosis. When the TGF-β1 ligand binds to its receptor, it is activated inside the cell by the transcription factor Smad, through which the p15 gene expression is upregulated, thereby inhibiting CDK4 which results in the arresting cell-cycle at the G1 stage. TGF-β1, on the other hand, acts through the Smad and non-Smad pathway. Upon the activation of the Smad pathway, transcription factor Smad2/3 is phosphorylated, which makes complexes with Smad4 and they induce snail gene expression and collagen production and also induces fibrosis. The non-Smad or TAK1 pathway contains PI3K/AKT, Pho-like GTPase, MAPKsMMK3-P38, and MMK4-JNK. TAK1 or TGF-β1 activated kinase1 belongs to the MAPK family, a serine-threonine kinase that is activated by TGF-β1 ( and ). The combination of map kinase with TGF-β 1 signaling pathways induce epithelial cells to undergo changes and become myofibroblasts and it is involved in normal kidney physiology and different types of kidney disease. The kinase is divided into two groups: the first group contains ERK1, 2, 5, p38 kinase alpha, beta, delta, JNK1, 2 and the second group contains ERKs 3, 4, 7, 8. Map kinases are involved in regulation, proliferation, differentiation, apoptosis, inflammation, and fibrosis. MAP kinases are expressed in all cell types. In fact, the low-level activity of the map kinase is observed in normal human and rodent kidneys. Angiotensin II, IL1, and hypoglycemia may increase the expression of the TGF-β1 transcription gene in cases of renal injury.

Candidate Homo sapiens genes, from OCR of the figure and alias matching: IL6, EGF, HGF, GC, APC, ILK, GSK3B, STAT2, SMAD2, SMAD3, SMAD5, SMAD1, CAT, MTOR, SMAD4, TF, ETS1, ATG13, ULK1, MYC, MAX, MMP7, ZEB2, ZEB1, HMGA2, IL1B, TNF
